Reactions and enzymes of one metabolic pathway
1. pyruvate + CoA + oxidized ferredoxin = acetyl-CoA + CO2 + reduced ferredoxin + 2 H+
   enzyme: pyruvate synthase (EC 1.2.7.1); 2-oxoacid oxidoreductase (ferredoxin) (EC 1.2.7.11); 3-methyl-2-oxobutanoate dehydrogenase (ferredoxin) (EC 1.2.7.7)
   note: natural substrates, generic, protein
   ids: KEGG R01196; MetaCyc PYRUFLAVREDUCT-RXN; BRENDA BR29433
2. butanoyl-CoA + acetoacetate = butanoate + acetoacetyl-CoA
   enzyme: butyrate-acetoacetate CoA-transferase (EC 2.8.3.9)
   note: natural substrates
   ids: KEGG R01365; MetaCyc 2.8.3.9-RXN; SABIO-RK 1567; BRENDA BR47924
3. acetate + acetoacetyl-CoA = acetyl-CoA + acetoacetate
   enzyme: propionate CoA-transferase (EC 2.8.3.1); succinyl-CoA:acetate CoA-transferase (EC 2.8.3.18); acetate CoA-transferase (EC 2.8.3.8) [Escherichia coli K-12 atoA, atoD, ydiF]; butyrate-acetoacetate CoA-transferase (EC 2.8.3.9)
   note: natural substrates
   ids: KEGG R01359; MetaCyc ACETOACETYL-COA-TRANSFER-RXN; SABIO-RK 1563; BRENDA BS358821
4. 2 acetyl-CoA = CoA + acetoacetyl-CoA
   enzyme: acetyl-CoA C-myristoyltransferase (EC 2.3.1.155) [Homo sapiens SCP2, ACAA1; Mus musculus Scp2, Acaa1a, Acaa1b]; acetyl-CoA C-acyltransferase (EC 2.3.1.16) [Homo sapiens HADHB, SCP2, ACAA1, ACAA2; Mus musculus Hadhb, Scp2, Acaa1a, Acaa1b, Acaa2; Saccharomyces cerevisiae S288C POT1; Escherichia coli K-12 fadA, fadI; Arabidopsis thaliana KAT1, PED1, KAT5; Bacillus subtilis subsp. subtilis str. 168 fadA]; [acyl-carrier-protein] S-acetyltransferase (EC 2.3.1.38) [Homo sapiens FASN; Mus musculus Fasn; Saccharomyces cerevisiae S288C FAS1]; acetyl-CoA C-acetyltransferase (EC 2.3.1.9) [Homo sapiens ACAT2, ACAA1, ACAT1, ACAA2; Mus musculus Acat2, Acaa1a, Acaa1b, Acat1, Acaa2; Saccharomyces cerevisiae S288C ERG10; Escherichia coli K-12 atoB, yqeF; Arabidopsis thaliana ACCT1, ACCT2; Bacillus subtilis subsp. subtilis str. 168 mmgA]; hydroxymethylglutaryl-CoA reductase (NADPH) (EC 1.1.1.34) [Homo sapiens HMGCR; Mus musculus Hmgcr; Saccharomyces cerevisiae S288C HMG1, HMG2; Arabidopsis thaliana HMG1, HMG2]
   note: natural substrates
   ids: KEGG R00238; MetaCyc ACETYL-COA-ACETYLTRANSFER-RXN; SABIO-RK 531; BRENDA BR44092
5. acetoacetate = acetone + CO2
   enzyme: acetoacetate decarboxylase (EC 4.1.1.4); 2-oxopropyl-CoM reductase (carboxylating) (EC 1.8.1.5)
   note: natural substrates
   ids: KEGG R01366; MetaCyc ACETOACETATE-DECARBOXYLASE-RXN; SABIO-RK 1568; BRENDA BR299
Gene names in square brackets are Swiss-Prot proteins with that EC number.

Pathway: pyruvate fermentation to acetone (MetaCyc pathway; reactions matched in BKMS-react)